Organism: Bacillus subtilis subsp. subtilis str. 168
Source: RegPrecise 3
Regulator type: RNA regulatory element
Size: 1 genes in 1 operons
Method: comparative genomics reconstruction; positions are relative to the first gene's start codon

Regulated operons:
Operon rplS
  Element: CGATGTTCCGCTGTG... at -51 (score 42.4)
  rplS (BSU16040): LSU ribosomal protein L19p

Regulon: L19_leader regulon
Biological process: Ribosome biogenesis
Regulator family: RF00556
Regulog: L19_leader - Bacillales
